Ortholog: scopoletin glucosyltransferase
KEGG ortholog K23260
Symbol: TOGT1
EC: 2.4.1.128

## Reactions catalysed
* UDP-glucose + Scopoletin <=> UDP + Scopolin (R03594)

## Pathways
* Biosynthesis of various plant secondary metabolites (map00999)
* Biosynthesis of secondary metabolites (map01110)

## Functional classification
* KEGG Orthology (KO) > Brite Hierarchies > Protein families: metabolism > Glycosyltransferases
* Enzymes > 2. Transferases > 2.4  Glycosyltransferases > 2.4.1  Hexosyltransferases > 2.4.1.128  scopoletin glucosyltransferase
* Glycosyltransferases > Others > Hydrophobic molecule

## Cross-references
* GO: 0050275
* CAZy: GT1

## References
* Gachon C et al. Over-expression of a scopoletin glucosyltransferase in Nicotiana tabacum leads to precocious lesion formation during the hypersensitive response to tobacco mosaic  virus but does not affect virus resistance. Plant Mol Biol 54:137-46 (2004) doi:10.1023/B:PLAN.0000028775.58537.fe
